Organism: Homo sapiens

Complexes listed under this subunit:
CENP-A NAC-CAD complex: CENPC, ITGB3BP, CENPP, CENPU, CENPQ, CENPL, [this subunit], CENPT, CENPN, CENPK, CENPO, CENPH, CENPM [CORUM, Compleat; PMID 16622419]

Subunit: CENPS